Neuraminidase (gene NA, UniProt Q67344, HMDBP14216)

Organism: Influenza A virus (A/swine/Hong Kong/127/1982(H3N2))
EC: 3.2.1.18
Specific function: Catalyzes the removal of terminal sialic acid residues from viral and cellular glycoconjugates. Cleaves off the terminal sialic acids on the glycosylated HA during virus budding to facilitate virus release. Additionally helps virus spread through the circulation by further removing sialic acids from the cell surface. These cleavages prevent self-aggregation and ensure the efficient spread of the progeny virus from cell to cell. Otherwise, infection would be limited to one round of replication. Described as a receptor-destroying enzyme because it cleaves a terminal sialic acid from the cellular receptors. May facilitate viral invasion of the upper airways by cleaving the sialic acid moieties on the mucin of the airway epithelial cells. Likely to plays a role in the budding process through its association with lipid rafts during intracellular transport. May additionally display a raft-association independent effect on budding. Plays a role in the determination of host range restriction on replication and virulence. Sialidase activity in late endosome/lysosome traffic seems to enhance virus replication.
Domains: Neur (PF00064)

Gene Ontology
Biological process: carbohydrate metabolic process; viral budding from plasma membrane
Cellular component: virion membrane; host cell plasma membrane; integral to membrane
Molecular function: metal ion binding; exo-alpha-(2->3)-sialidase activity; exo-alpha-(2->6)-sialidase activity; exo-alpha-(2->8)-sialidase activity

References
PMID 16192481, PMID 7897351, PMID 15567494, PMID 15744059